Category: ligase
Organism: Homo sapiens
Source: Wang, function

Members (10):
1. ITCH, SMURF1, SMURF2, STUB1, UBA7, UBE2D1, UBE2D2, UBE2D3, UBE2I, UBE3A